ASGR2 (asialoglycoprotein receptor 2)
Signalling relations curated in SPIKE. Organism: Homo sapiens.

Interacts with: CERS2 (IP) [PMID 11543633, 16189514]